MNXR173105: D-Glucose 6-sulfate sulfohydrolase

Reaction: alpha-D-glucose (MNXM1105027) + H(+) (MNXM1) + sulfate (MNXM58) = D-glucose 6-sulfate (MNXM737009) + H2O (WATER)
Mass and charge balanced.
Compounds:
- alpha-D-glucose (MNXM1105027; chebi:17925), C6H12O6, charge 0, SMILES OC[C@H]1O[C@H](O)[C@H](O)[C@@H](O)[C@@H]1O
- H(+) (MNXM1; mnx:PROTON), H, charge 1, SMILES [H+]
- sulfate (MNXM58; chebi:16189), O4S, charge -2, SMILES O=S(=O)([O-])[O-]
- D-glucose 6-sulfate (MNXM737009; metacycM:CPD-544), C6H11O9S, charge -1, SMILES O=S(=O)([O-])OC[C@H]1O[C@@H](O)[C@H](O)[C@@H](O)[C@@H]1O
- H2O (WATER; mnx:WATER), H2O, charge 0, SMILES [H]O[H]
EC numbers: 3.1.6.3 (glycosulfatase)

The same reaction in each source database:
- ModelSEED rxn15050 (D-Glucose 6-sulfate sulfohydrolase; R00534): H2O + D-Glucose 6-sulfate = Sulfate + H+ + alpha-D-Glucose
